Gene cluster studied by experiment.
Organism: Listeria monocytogenes serotype 4b str. F2365
Genome: NC_002973.6, 2802883-2807265
Loci: LMOF2365_RS13945-LMOF2365_RS13965 (LMOf2365_2751-LMOf2365_2755)
Evidence: RNA-seq, HPLC, gene mutant, differential gene expression
PMID: 38876592

Genes in order:

LMOF2365_RS13945, 1-1455 (+): CAZyme, GH1
LMOF2365_RS13950, 1499-1801 (+): transporter, TC 4.A.3.2.8
LMOF2365_RS13955, 1834-3186 (+): transporter, TC 4.A.3.2.7
LMOF2365_RS13960 (bglK), 3198-4082 (+): beta-glucoside kinase
LMOF2365_RS13965, 4075-4383 (+): transporter, TC 4.A.3.2.8

The entry described above is lactose degradation locus of Listeria monocytogenes serotype 4b str. F2365 (PUL0744).